Regulated entity: ANAPC2
Type: protein
Organism: Homo sapiens
Identifier: Q9UJX6
Protein name: Anaphase-promoting complex subunit 2

Curated causal relations that act on it:
- NAE (complex: NAE1, UBA3) up-regulates the activity of ANAPC2 by neddylation.
  Evidence (PMID 25504797; Homo sapiens): The family of cullin proteins is the most established target for NEDD8. In humans, it is composed of seven cullins (Cul1, 2, 3, 4A, 4B, 5 and 7), whereas PARC (CUL9) and APC2 (component of the anaphase promoting complex APC) contain a cullin-homology domain. All cullins are modified with NEDD8The role of cullin NEDDylation is to enhance the activity of the CRLs and subsequent ubiquitination and degradation of the regulated substrates.